Regulon: YALI0_F17886g regulon
Organism: Yarrowia lipolytica CLIB122
Source: YEASTRACT+ (part 1 of 2)
Targets: 2958 genes: 0 with DNA binding evidence, 2958 with expression evidence, 0 with both
Sign: positive means that the factor raises the gene's expression
Systematic name: YALI0_F17886g

RNA-seq - wt vs TF deletion mutant (indirect evidence; PMID 28217743). Strain FKP605. Condition: YNB-PepYe (YNB + 20 g/L Glucose + 5 g/L Peptone + 5 g/L Yeast Extract). Genes negatively regulated (27):
YALI0_A00528g, YALI0_A06039g, YALI0_A06105g, YALI0_A11011g, YALI0_A12573g, YALI0_A18524g, YALI0_B06285g, YALI0_B07029g, YALI0_C10076g, YALI0_C13024g, YALI0_C15158g, YALI0_C22924g, YALI0_D15070g, YALI0_D17248g, YALI0_D17644g, YALI0_E03300g, YALI0_E09735g, YALI0_E20779g, YALI0_E23606g, YALI0_E28259g, YALI0_E34419g, YALI0_F00440g, YALI0_F07535g, YALI0_F09944g, YALI0_F15543g,
YALI0_F19030g, YALI0_F20548g

RNA-seq - wt vs TF deletion mutant (indirect evidence; PMID 28217743). Strain FKP605. Condition: YNB + 20 g/L Glucose. Genes positively regulated (24):
YALI0_A00528g, YALI0_A03179g, YALI0_A08998g, YALI0_A12925g, YALI0_A16445g, YALI0_B02024g, YALI0_B20042g, YALI0_C06017g, YALI0_C20383g, YALI0_D26257g, YALI0_E01364g, YALI0_E08387g, YALI0_E08392g, YALI0_E09559g, YALI0_E09581g, YALI0_E09713g, YALI0_E09735g, YALI0_E09779g, YALI0_E12507g, YALI0_E21560g, YALI0_E22550g, YALI0_F01386g, YALI0_F17886g, YALI0_F19206g

RNA-seq - wt vs TF mutant (indirect evidence; PMID 28217743). Strain FKP391. Condition: Cells in exponential growth, growing on the simple nitrogen source (ammonium sulfate). Genes positively regulated (55):
YALI0_A00110g, YALI0_A00528g, YALI0_A03179g, YALI0_A05203g, YALI0_A08327g, YALI0_A08998g, YALI0_A12925g, YALI0_A16423g, YALI0_A16445g, YALI0_A17149g, YALI0_A17963g, YALI0_A19866g, YALI0_B00748g, YALI0_B02024g, YALI0_B07029g, YALI0_B20042g, YALI0_C06017g, YALI0_C11297g, YALI0_C14344g, YALI0_C15807g, YALI0_C17633g, YALI0_C18315g, YALI0_C19283g, YALI0_C20383g, YALI0_C22363g,
YALI0_D01375g, YALI0_D13255g, YALI0_D13266g, YALI0_D20922g, YALI0_D26257g, YALI0_E01364g, YALI0_E06589g, YALI0_E06787g, YALI0_E08008g, YALI0_E08387g, YALI0_E08392g, YALI0_E09559g, YALI0_E09581g, YALI0_E09713g, YALI0_E09735g, YALI0_E09779g, YALI0_E11473g, YALI0_E12507g, YALI0_E17435g, YALI0_E18161g, YALI0_E21560g, YALI0_E22396g, YALI0_E22550g, YALI0_F01386g, YALI0_F07777g,
YALI0_F17886g, YALI0_F19206g, YALI0_F21285g, YALI0_F21494g, YALI0_F22011g

RNA-seq analysis - WT vs TF Deletion (indirect evidence; PMID 28217743). Strain FKP391. Condition: Grown overnight in YNB at 28ºC. Cultures were passaged into fresh medium and collected at an OD600 of 1. Transcription factor gene deletion. Genes regulated, sign not stated (2373):
YALI0_A00132g, YALI0_A00154g, YALI0_A00176g, YALI0_A00369g, YALI0_A00396g, YALI0_A00440g, YALI0_A00594g, YALI0_A00616g, YALI0_A00660g, YALI0_A00847g, YALI0_A00869g, YALI0_A00935g, YALI0_A00957g, YALI0_A01023g, YALI0_A01089g, YALI0_A01155g, YALI0_A01353g, YALI0_A01441g, YALI0_A01463g, YALI0_A01485g, YALI0_A01650g, YALI0_A01716g, YALI0_A01892g, YALI0_A02002g, YALI0_A02024g,
YALI0_A02046g, YALI0_A02068g, YALI0_A02178g, YALI0_A02222g, YALI0_A02244g, YALI0_A02266g, YALI0_A02310g, YALI0_A02409g, YALI0_A02416g, YALI0_A02423g, YALI0_A02475g, YALI0_A02541g, YALI0_A02607g, YALI0_A02629g, YALI0_A02651g, YALI0_A02871g, YALI0_A02915g, YALI0_A02981g, YALI0_A03025g, YALI0_A03091g, YALI0_A03245g, YALI0_A03509g, YALI0_A03575g, YALI0_A03597g, YALI0_A03641g,
YALI0_A03663g, YALI0_A03685g, YALI0_A03773g, YALI0_A03817g, YALI0_A03839g, YALI0_A03905g, YALI0_A03927g, YALI0_A03971g, YALI0_A03993g, YALI0_A04059g, YALI0_A04279g, YALI0_A04301g, YALI0_A04323g, YALI0_A04587g, YALI0_A04631g, YALI0_A04785g, YALI0_A04873g, YALI0_A04895g, YALI0_A04983g, YALI0_A05027g, YALI0_A05115g, YALI0_A05159g, YALI0_A05181g, YALI0_A05401g, YALI0_A05775g,
YALI0_A05885g, YALI0_A05951g, YALI0_A06061g, YALI0_A06171g, YALI0_A06347g, YALI0_A06435g, YALI0_A06457g, YALI0_A06655g, YALI0_A06743g, YALI0_A06765g, YALI0_A06952g, YALI0_A07084g, YALI0_A07425g, YALI0_A07667g, YALI0_A07733g, YALI0_A07821g, YALI0_A07997g, YALI0_A08019g, YALI0_A08041g, YALI0_A08129g, YALI0_A08151g, YALI0_A08195g, YALI0_A08239g, YALI0_A08360g, YALI0_A08426g,
YALI0_A08536g, YALI0_A08558g, YALI0_A08580g, YALI0_A08646g, YALI0_A09042g, YALI0_A09064g, YALI0_A09284g, YALI0_A09383g, YALI0_A09449g, YALI0_A09559g, YALI0_A09746g, YALI0_A09856g, YALI0_A09922g, YALI0_A09933g, YALI0_A10010g, YALI0_A10120g, YALI0_A10186g, YALI0_A10252g, YALI0_A10362g, YALI0_A10549g, YALI0_A10615g, YALI0_A10681g, YALI0_A10725g, YALI0_A10813g, YALI0_A10967g,
YALI0_A11077g, YALI0_A11157g, YALI0_A11517g, YALI0_A11605g, YALI0_A11781g, YALI0_A11803g, YALI0_A11935g, YALI0_A12177g, YALI0_A12221g, YALI0_A12265g, YALI0_A12419g, YALI0_A12441g, YALI0_A12507g, YALI0_A12617g, YALI0_A12683g, YALI0_A12705g, YALI0_A12969g, YALI0_A13035g, YALI0_A13233g, YALI0_A13277g, YALI0_A13387g, YALI0_A13497g, YALI0_A13563g, YALI0_A13695g, YALI0_A14212g,
YALI0_A14454g, YALI0_A14476g, YALI0_A14520g, YALI0_A14564g, YALI0_A14608g, YALI0_A14784g, YALI0_A14806g, YALI0_A14839g, YALI0_A14861g, YALI0_A15103g, YALI0_A15147g, YALI0_A15400g, YALI0_A15444g, YALI0_A15488g, YALI0_A15576g, YALI0_A16170g, YALI0_A16511g, YALI0_A16566g, YALI0_A16698g, YALI0_A16797g, YALI0_A16841g, YALI0_A17020g, YALI0_A17171g, YALI0_A17215g, YALI0_A17281g,
YALI0_A17380g, YALI0_A17424g, YALI0_A17468g, YALI0_A17512g, YALI0_A17776g, YALI0_A17875g, YALI0_A17919g, YALI0_A17985g, YALI0_A18040g, YALI0_A18183g, YALI0_A18205g, YALI0_A18337g, YALI0_A18425g, YALI0_A18766g, YALI0_A18810g, YALI0_A18942g, YALI0_A19096g, YALI0_A19140g, YALI0_A19162g, YALI0_A19206g, YALI0_A19228g, YALI0_A19272g, YALI0_A19360g, YALI0_A19426g, YALI0_A19470g,
YALI0_A19536g, YALI0_A19558g, YALI0_A19580g, YALI0_A19602g, YALI0_A19690g, YALI0_A19712g, YALI0_A19888g, YALI0_A19910g, YALI0_A19932g, YALI0_A20064g, YALI0_A20086g, YALI0_A20108g, YALI0_A20174g, YALI0_A20207g, YALI0_A20273g, YALI0_A20350g, YALI0_A20394g, YALI0_A20438g, YALI0_A20548g, YALI0_A20570g, YALI0_A20614g, YALI0_A20658g, YALI0_A20944g, YALI0_A21076g, YALI0_A21285g,
YALI0_A21417g, YALI0_B00154g, YALI0_B00264g, YALI0_B00462g, YALI0_B00572g, YALI0_B00594g, YALI0_B00704g, YALI0_B00814g, YALI0_B00880g, YALI0_B00924g, YALI0_B00990g, YALI0_B01166g, YALI0_B01320g, YALI0_B01342g, YALI0_B01364g, YALI0_B01386g, YALI0_B01408g, YALI0_B01430g, YALI0_B01474g, YALI0_B01782g, YALI0_B01848g, YALI0_B01980g, YALI0_B02156g, YALI0_B02178g, YALI0_B02409g,
YALI0_B02420g, YALI0_B02464g, YALI0_B02684g, YALI0_B02706g, YALI0_B02728g, YALI0_B02794g, YALI0_B02948g, YALI0_B03014g, YALI0_B03036g, YALI0_B03058g, YALI0_B03146g, YALI0_B03278g, YALI0_B03300g, YALI0_B03542g, YALI0_B03630g, YALI0_B03762g, YALI0_B03784g, YALI0_B03938g, YALI0_B03960g, YALI0_B04004g, YALI0_B04026g, YALI0_B04092g, YALI0_B04136g, YALI0_B04158g, YALI0_B04180g,
YALI0_B04202g, YALI0_B04312g, YALI0_B04400g, YALI0_B04444g, YALI0_B04466g, YALI0_B04510g, YALI0_B04708g, YALI0_B04752g, YALI0_B04796g, YALI0_B04851g, YALI0_B04862g, YALI0_B04884g, YALI0_B04906g, YALI0_B04972g, YALI0_B05038g, YALI0_B05236g, YALI0_B05258g, YALI0_B05280g, YALI0_B05368g, YALI0_B05390g, YALI0_B05456g, YALI0_B05522g, YALI0_B05610g, YALI0_B05654g, YALI0_B05962g,
YALI0_B06094g, YALI0_B06116g, YALI0_B06138g, YALI0_B06160g, YALI0_B06248g, YALI0_B06413g, YALI0_B06490g, YALI0_B06512g, YALI0_B06600g, YALI0_B06809g, YALI0_B06963g, YALI0_B06985g, YALI0_B07073g, YALI0_B07117g, YALI0_B07161g, YALI0_B07293g, YALI0_B07359g, YALI0_B07403g, YALI0_B07447g, YALI0_B07601g, YALI0_B07711g, YALI0_B07755g, YALI0_B08008g, YALI0_B08030g, YALI0_B08052g,
YALI0_B08096g, YALI0_B08184g, YALI0_B08206g, YALI0_B08250g, YALI0_B08338g, YALI0_B08382g, YALI0_B08492g, YALI0_B08536g, YALI0_B08624g, YALI0_B08734g, YALI0_B08778g, YALI0_B08800g, YALI0_B08866g, YALI0_B08899g, YALI0_B09009g, YALI0_B09031g, YALI0_B09229g, YALI0_B09273g, YALI0_B09295g, YALI0_B09361g, YALI0_B09449g, YALI0_B09515g, YALI0_B09581g, YALI0_B09603g, YALI0_B09625g,
YALI0_B09757g, YALI0_B09779g, YALI0_B09955g, YALI0_B09991g, YALI0_B09999g, YALI0_B10021g, YALI0_B10043g, YALI0_B10131g, YALI0_B10197g, YALI0_B10219g, YALI0_B10340g, YALI0_B10362g, YALI0_B10406g, YALI0_B10450g, YALI0_B10494g, YALI0_B10516g, YALI0_B10582g, YALI0_B10714g, YALI0_B10736g, YALI0_B10802g, YALI0_B10824g, YALI0_B10890g, YALI0_B11000g, YALI0_B11044g, YALI0_B11220g,
YALI0_B11396g, YALI0_B11528g, YALI0_B11682g, YALI0_B11704g, YALI0_B11748g, YALI0_B11770g, YALI0_B11814g, YALI0_B11880g, YALI0_B11968g, YALI0_B12078g, YALI0_B12276g, YALI0_B12320g, YALI0_B12342g, YALI0_B12408g, YALI0_B12430g, YALI0_B12474g, YALI0_B12496g, YALI0_B12540g, YALI0_B12606g, YALI0_B12628g, YALI0_B12694g, YALI0_B12760g, YALI0_B12804g, YALI0_B12826g, YALI0_B12848g,
YALI0_B13046g, YALI0_B13090g, YALI0_B13156g, YALI0_B13332g, YALI0_B13376g, YALI0_B13398g, YALI0_B13420g, YALI0_B13486g, YALI0_B13508g, YALI0_B13552g, YALI0_B13684g, YALI0_B13750g, YALI0_B13838g, YALI0_B13860g, YALI0_B13970g, YALI0_B14014g, YALI0_B14080g, YALI0_B14102g, YALI0_B14124g, YALI0_B14146g, YALI0_B14179g, YALI0_B14355g, YALI0_B14377g, YALI0_B14487g, YALI0_B14509g,
YALI0_B14575g, YALI0_B14619g, YALI0_B14641g, YALI0_B14685g, YALI0_B14795g, YALI0_B15015g, YALI0_B15081g, YALI0_B15147g, YALI0_B15202g, YALI0_B15268g, YALI0_B15312g, YALI0_B15334g, YALI0_B15444g, YALI0_B15488g, YALI0_B15554g, YALI0_B15598g, YALI0_B15620g, YALI0_B15686g, YALI0_B15752g, YALI0_B15818g, YALI0_B15840g, YALI0_B15972g, YALI0_B16038g, YALI0_B16082g, YALI0_B16148g,
YALI0_B16170g, YALI0_B16236g, YALI0_B16258g, YALI0_B16412g, YALI0_B16434g, YALI0_B16522g, YALI0_B16632g, YALI0_B16654g, YALI0_B16676g, YALI0_B16764g, YALI0_B16852g, YALI0_B16874g, YALI0_B17050g, YALI0_B17138g, YALI0_B17160g, YALI0_B17270g, YALI0_B17303g, YALI0_B17380g, YALI0_B17402g, YALI0_B17446g, YALI0_B17490g, YALI0_B17512g, YALI0_B17556g, YALI0_B17666g, YALI0_B17820g,
YALI0_B17886g, YALI0_B17930g, YALI0_B17996g, YALI0_B18128g, YALI0_B18172g, YALI0_B18326g, YALI0_B18348g, YALI0_B18436g, YALI0_B18502g, YALI0_B18546g, YALI0_B18590g, YALI0_B18612g, YALI0_B18678g, YALI0_B18722g, YALI0_B18898g, YALI0_B18920g, YALI0_B18986g, YALI0_B19008g, YALI0_B19030g, YALI0_B19118g, YALI0_B19316g, YALI0_B19338g, YALI0_B19448g, YALI0_B19470g, YALI0_B19492g,
YALI0_B19558g, YALI0_B19580g, YALI0_B19602g, YALI0_B19624g, YALI0_B19646g, YALI0_B19756g, YALI0_B19800g, YALI0_B19844g, YALI0_B19866g, YALI0_B19888g, YALI0_B19910g, YALI0_B19998g, YALI0_B20020g, YALI0_B20174g, YALI0_B20196g, YALI0_B20284g, YALI0_B20306g, YALI0_B20350g, YALI0_B20372g, YALI0_B20504g, YALI0_B20636g, YALI0_B20680g, YALI0_B20768g, YALI0_B20790g, YALI0_B20812g,
YALI0_B20856g, YALI0_B20878g, YALI0_B20900g, YALI0_B20944g, YALI0_B20966g, YALI0_B20988g, YALI0_B21010g, YALI0_B21098g, YALI0_B21142g, YALI0_B21164g, YALI0_B21186g, YALI0_B21252g, YALI0_B21274g, YALI0_B21296g, YALI0_B21318g, YALI0_B21340g, YALI0_B21450g, YALI0_B21472g, YALI0_B21516g, YALI0_B21538g, YALI0_B21662g, YALI0_B21692g, YALI0_B21714g, YALI0_B21780g, YALI0_B21824g,
YALI0_B21846g, YALI0_B21868g, YALI0_B21890g, YALI0_B21978g, YALI0_B22000g, YALI0_B22198g, YALI0_B22308g, YALI0_B22374g, YALI0_B22418g, YALI0_B22506g, YALI0_B22550g, YALI0_B22572g, YALI0_B22638g, YALI0_B22660g, YALI0_B22726g, YALI0_B22924g, YALI0_B22946g, YALI0_B22990g, YALI0_B23034g, YALI0_B23056g, YALI0_B23111g, YALI0_B23122g, YALI0_B23166g, YALI0_B23210g, YALI0_B23232g,
YALI0_B23254g, YALI0_B23430g, YALI0_C00187g, YALI0_C00253g, YALI0_C00319g, YALI0_C00385g, YALI0_C00429g, YALI0_C00451g, YALI0_C00473g, YALI0_C00550g, YALI0_C00561g, YALI0_C00605g, YALI0_C00627g, YALI0_C00649g, YALI0_C00715g, YALI0_C00803g, YALI0_C00847g, YALI0_C00869g, YALI0_C00979g, YALI0_C01023g, YALI0_C01089g, YALI0_C01111g, YALI0_C01199g, YALI0_C01221g, YALI0_C01287g,
YALI0_C01507g, YALI0_C01573g, YALI0_C01617g, YALI0_C01738g, YALI0_C01826g, YALI0_C01859g, YALI0_C01925g, YALI0_C01947g, YALI0_C01991g, YALI0_C02167g, YALI0_C02233g, YALI0_C02365g, YALI0_C02387g, YALI0_C02409g, YALI0_C02431g, YALI0_C02453g, YALI0_C02519g, YALI0_C02629g, YALI0_C02805g, YALI0_C02959g, YALI0_C03003g, YALI0_C03025g, YALI0_C03179g, YALI0_C03267g, YALI0_C03564g,
YALI0_C03674g, YALI0_C03696g, YALI0_C03762g, YALI0_C03806g, YALI0_C03872g, YALI0_C04048g, YALI0_C04092g, YALI0_C04158g, YALI0_C04180g, YALI0_C04301g, YALI0_C04389g, YALI0_C04477g, YALI0_C04499g, YALI0_C04565g, YALI0_C04587g, YALI0_C05038g, YALI0_C05148g, YALI0_C05258g, YALI0_C05346g, YALI0_C05555g, YALI0_C05599g, YALI0_C05621g, YALI0_C05643g, YALI0_C05687g, YALI0_C05709g,
YALI0_C05753g, YALI0_C05775g, YALI0_C05797g, YALI0_C05841g, YALI0_C05885g, YALI0_C05907g, YALI0_C05929g, YALI0_C05951g, YALI0_C05995g, YALI0_C06083g, YALI0_C06127g, YALI0_C06149g, YALI0_C06215g, YALI0_C06237g, YALI0_C06303g, YALI0_C06325g, YALI0_C06369g, YALI0_C06391g, YALI0_C06424g, YALI0_C06446g, YALI0_C06460g, YALI0_C06490g, YALI0_C06534g, YALI0_C06710g, YALI0_C06754g,
YALI0_C06820g, YALI0_C06842g, YALI0_C06952g, YALI0_C06996g, YALI0_C07018g, YALI0_C07062g, YALI0_C07150g, YALI0_C07282g, YALI0_C07326g, YALI0_C07348g, YALI0_C07414g, YALI0_C07502g, YALI0_C07524g, YALI0_C07546g, YALI0_C07612g, YALI0_C07656g, YALI0_C07678g, YALI0_C07777g, YALI0_C07821g, YALI0_C07953g, YALI0_C08052g, YALI0_C08096g, YALI0_C08327g, YALI0_C08393g, YALI0_C08415g,
YALI0_C08547g, YALI0_C08855g, YALI0_C08965g, YALI0_C08987g, YALI0_C09141g, YALI0_C09218g, YALI0_C09240g, YALI0_C09262g, YALI0_C09284g, YALI0_C09328g, YALI0_C09372g, YALI0_C09394g, YALI0_C09460g, YALI0_C09526g, YALI0_C09570g, YALI0_C09636g, YALI0_C09658g, YALI0_C10054g, YALI0_C10120g, YALI0_C10208g, YALI0_C10230g, YALI0_C10604g, YALI0_C10736g, YALI0_C10923g, YALI0_C11055g,
YALI0_C11165g, YALI0_C11209g, YALI0_C11231g, YALI0_C11429g, YALI0_C11451g, YALI0_C11473g, YALI0_C11561g, YALI0_C11781g, YALI0_C11803g, YALI0_C11825g, YALI0_C11836g, YALI0_C11880g, YALI0_C12012g, YALI0_C12100g, YALI0_C12166g, YALI0_C12188g, YALI0_C12276g, YALI0_C12386g, YALI0_C12496g, YALI0_C12551g, YALI0_C12573g, YALI0_C12595g, YALI0_C12661g, YALI0_C12727g, YALI0_C12771g,
YALI0_C12881g, YALI0_C13090g, YALI0_C13112g, YALI0_C13178g, YALI0_C13420g, YALI0_C13596g, YALI0_C13750g, YALI0_C13882g, YALI0_C13926g, YALI0_C14014g, YALI0_C14168g, YALI0_C14388g, YALI0_C14410g, YALI0_C14498g, YALI0_C14696g, YALI0_C14762g, YALI0_C14784g, YALI0_C14806g, YALI0_C15026g, YALI0_C15048g, YALI0_C15202g, YALI0_C15246g, YALI0_C15268g, YALI0_C15323g, YALI0_C15356g,
YALI0_C15400g, YALI0_C15422g, YALI0_C15444g, YALI0_C15488g, YALI0_C15554g, YALI0_C15653g, YALI0_C15719g, YALI0_C15741g, YALI0_C15785g, YALI0_C15873g, YALI0_C15895g, YALI0_C16049g, YALI0_C16148g, YALI0_C16181g, YALI0_C16621g, YALI0_C16643g, YALI0_C16775g, YALI0_C16797g, YALI0_C16885g, YALI0_C16951g, YALI0_C16995g, YALI0_C17061g, YALI0_C17083g, YALI0_C17369g, YALI0_C17501g,
YALI0_C17545g, YALI0_C17589g, YALI0_C17831g, YALI0_C17853g, YALI0_C17897g, YALI0_C17941g, YALI0_C17963g, YALI0_C18029g, YALI0_C18095g, YALI0_C18117g, YALI0_C18249g, YALI0_C18263g, YALI0_C18447g, YALI0_C18475g, YALI0_C18481g, YALI0_C18513g, YALI0_C18645g, YALI0_C18689g, YALI0_C18777g, YALI0_C18799g, YALI0_C19041g, YALI0_C19063g, YALI0_C19085g, YALI0_C19107g, YALI0_C19151g,
YALI0_C19338g, YALI0_C19580g, YALI0_C19646g, YALI0_C19682g, YALI0_C19734g, YALI0_C19756g, YALI0_C19778g, YALI0_C19844g, YALI0_C19866g, YALI0_C19965g, YALI0_C20053g, YALI0_C20060g, YALI0_C20066g, YALI0_C20075g, YALI0_C20119g, YALI0_C20207g, YALI0_C20251g, YALI0_C20265g, YALI0_C20273g, YALI0_C20317g, YALI0_C20361g, YALI0_C20405g, YALI0_C20427g, YALI0_C20471g, YALI0_C20625g,
YALI0_C20647g, YALI0_C20669g, YALI0_C20801g, YALI0_C20933g, YALI0_C20977g, YALI0_C20999g, YALI0_C21021g, YALI0_C21087g, YALI0_C21252g, YALI0_C21362g, YALI0_C21450g, YALI0_C21472g, YALI0_C21494g, YALI0_C21516g, YALI0_C21560g, YALI0_C21582g, YALI0_C21604g, YALI0_C21692g, YALI0_C21802g, YALI0_C21912g, YALI0_C21978g, YALI0_C22088g, YALI0_C22121g, YALI0_C22165g, YALI0_C22297g,
YALI0_C22385g, YALI0_C22394g, YALI0_C22462g, YALI0_C22594g, YALI0_C22682g, YALI0_C22748g, YALI0_C22880g, YALI0_C23078g, YALI0_C23122g, YALI0_C23224g, YALI0_C23298g, YALI0_C23342g, YALI0_C23364g, YALI0_C23379g, YALI0_C23386g, YALI0_C23408g, YALI0_C23452g, YALI0_C23474g, YALI0_C23540g, YALI0_C23562g, YALI0_C23617g, YALI0_C23639g, YALI0_C23705g, YALI0_C23727g, YALI0_C23859g,
YALI0_C23881g, YALI0_C23903g, YALI0_C23925g, YALI0_C24013g, YALI0_C24101g, YALI0_C24123g, YALI0_C24376g, YALI0_C24420g, YALI0_D00132g, YALI0_D00154g, YALI0_D00176g, YALI0_D00231g, YALI0_D00385g, YALI0_D00429g, YALI0_D00473g, YALI0_D00495g, YALI0_D00671g, YALI0_D00693g, YALI0_D00737g, YALI0_D00759g, YALI0_D00825g, YALI0_D00891g, YALI0_D00957g, YALI0_D01001g, YALI0_D01045g,
YALI0_D01089g, YALI0_D01111g, YALI0_D01133g, YALI0_D01265g, YALI0_D01287g, YALI0_D01529g, YALI0_D01716g, YALI0_D01738g, YALI0_D01782g, YALI0_D02002g, YALI0_D02068g, YALI0_D02101g, YALI0_D02145g, YALI0_D02167g, YALI0_D02189g, YALI0_D02299g, YALI0_D02343g, YALI0_D02365g, YALI0_D02453g, YALI0_D02585g, YALI0_D02629g, YALI0_D02673g, YALI0_D02695g, YALI0_D02739g, YALI0_D02783g,
YALI0_D03091g, YALI0_D03113g, YALI0_D03135g, YALI0_D03245g, YALI0_D03333g, YALI0_D03355g, YALI0_D03399g, YALI0_D03465g, YALI0_D03509g, YALI0_D03696g, YALI0_D03740g, YALI0_D03762g, YALI0_D03982g, YALI0_D04158g, YALI0_D04180g, YALI0_D04246g, YALI0_D04268g, YALI0_D04312g, YALI0_D04378g, YALI0_D04400g, YALI0_D04422g, YALI0_D04510g, YALI0_D04554g, YALI0_D04851g, YALI0_D04873g,
YALI0_D04983g, YALI0_D05005g, YALI0_D05041g, YALI0_D05071g, YALI0_D05247g, YALI0_D05269g, YALI0_D05291g, YALI0_D05313g, YALI0_D05401g, YALI0_D05621g, YALI0_D05665g, YALI0_D05697g, YALI0_D05731g, YALI0_D05753g, YALI0_D05819g, YALI0_D05863g, YALI0_D06039g, YALI0_D06149g, YALI0_D06171g, YALI0_D06193g, YALI0_D06215g, YALI0_D06303g, YALI0_D06325g, YALI0_D06347g, YALI0_D06369g,
YALI0_D06413g, YALI0_D06435g, YALI0_D06501g, YALI0_D06589g, YALI0_D06655g, YALI0_D06754g, YALI0_D06776g, YALI0_D06842g, YALI0_D06864g, YALI0_D06930g, YALI0_D06952g, YALI0_D06974g, YALI0_D07040g, YALI0_D07084g, YALI0_D07106g, YALI0_D07216g, YALI0_D07260g, YALI0_D07326g, YALI0_D07370g, YALI0_D07546g, YALI0_D07656g, YALI0_D07678g, YALI0_D07788g, YALI0_D07876g, YALI0_D07898g,
YALI0_D07920g, YALI0_D07942g, YALI0_D08052g, YALI0_D08118g, YALI0_D08140g, YALI0_D08184g, YALI0_D08206g, YALI0_D08272g, YALI0_D08338g, YALI0_D08382g, YALI0_D08404g, YALI0_D08514g, YALI0_D08646g, YALI0_D08668g, YALI0_D08756g, YALI0_D08778g, YALI0_D08800g, YALI0_D08866g, YALI0_D08888g, YALI0_D08954g, YALI0_D09141g, YALI0_D09163g, YALI0_D09185g, YALI0_D09207g, YALI0_D09361g,
YALI0_D09383g, YALI0_D09427g, YALI0_D09493g, YALI0_D09603g, YALI0_D09669g, YALI0_D09691g, YALI0_D09801g, YALI0_D09823g, YALI0_D09867g, YALI0_D09889g, YALI0_D09933g, YALI0_D09955g, YALI0_D10021g, YALI0_D10043g, YALI0_D10104g, YALI0_D10153g, YALI0_D10175g, YALI0_D10234g, YALI0_D10329g, YALI0_D10461g, YALI0_D10505g, YALI0_D10549g, YALI0_D10571g, YALI0_D10593g, YALI0_D10659g,
YALI0_D10681g, YALI0_D10703g, YALI0_D10769g, YALI0_D10835g, YALI0_D10945g, YALI0_D10967g, YALI0_D11022g, YALI0_D11110g, YALI0_D11125g, YALI0_D11132g, YALI0_D11220g, YALI0_D11286g, YALI0_D11308g, YALI0_D11330g, YALI0_D11374g, YALI0_D11418g, YALI0_D11440g, YALI0_D11462g, YALI0_D11484g, YALI0_D11660g, YALI0_D11704g, YALI0_D11836g, YALI0_D11858g, YALI0_D11924g, YALI0_D11990g,
YALI0_D12012g, YALI0_D12100g, YALI0_D12144g, YALI0_D12166g, YALI0_D12232g, YALI0_D12386g, YALI0_D12408g, YALI0_D12661g, YALI0_D12705g, YALI0_D12727g, YALI0_D12815g, YALI0_D12903g, YALI0_D12947g, YALI0_D13024g, YALI0_D13068g, YALI0_D13090g, YALI0_D13442g, YALI0_D13464g, YALI0_D13530g, YALI0_D13574g, YALI0_D13596g, YALI0_D13618g, YALI0_D13640g, YALI0_D13728g, YALI0_D13772g,
YALI0_D13794g, YALI0_D13882g, YALI0_D14080g, YALI0_D14366g, YALI0_D14454g, YALI0_D14498g, YALI0_D14542g, YALI0_D14586g, YALI0_D14608g, YALI0_D14762g, YALI0_D14872g, YALI0_D14894g, YALI0_D15026g, YALI0_D15092g, YALI0_D15114g, YALI0_D15158g, YALI0_D15312g, YALI0_D15400g, YALI0_D15422g, YALI0_D15444g, YALI0_D15466g, YALI0_D15488g, YALI0_D15510g, YALI0_D15598g, YALI0_D15664g,
YALI0_D15752g, YALI0_D15774g, YALI0_D15818g, YALI0_D15862g, YALI0_D15906g, YALI0_D15928g, YALI0_D16203g, YALI0_D16247g, YALI0_D16357g, YALI0_D16423g, YALI0_D16643g, YALI0_D16665g, YALI0_D16753g, YALI0_D16841g, YALI0_D16929g, YALI0_D16984g, YALI0_D17072g, YALI0_D17160g, YALI0_D17270g, YALI0_D17380g, YALI0_D17446g, YALI0_D17600g, YALI0_D17666g, YALI0_D17688g, YALI0_D17798g,
YALI0_D17820g, YALI0_D17842g, YALI0_D17864g, YALI0_D17930g, YALI0_D18084g, YALI0_D18106g, YALI0_D18150g, YALI0_D18403g, YALI0_D18634g, YALI0_D18678g, YALI0_D18700g, YALI0_D18722g, YALI0_D18920g, YALI0_D19008g, YALI0_D19030g, YALI0_D19118g, YALI0_D19140g, YALI0_D19228g, YALI0_D19316g, YALI0_D19338g, YALI0_D19426g, YALI0_D19492g, YALI0_D19514g, YALI0_D19536g, YALI0_D19558g,
YALI0_D19580g, YALI0_D19602g, YALI0_D19624g, YALI0_D19646g, YALI0_D19756g, YALI0_D19844g, YALI0_D19866g, YALI0_D19910g, YALI0_D19998g, YALI0_D20020g, YALI0_D20042g, YALI0_D20064g, YALI0_D20108g, YALI0_D20152g, YALI0_D20174g, YALI0_D20196g, YALI0_D20218g, YALI0_D20394g, YALI0_D20482g, YALI0_D20526g, YALI0_D20592g, YALI0_D20966g, YALI0_D21010g, YALI0_D21032g, YALI0_D21076g,
YALI0_D21098g, YALI0_D21142g, YALI0_D21186g, YALI0_D21208g, YALI0_D21230g, YALI0_D21318g, YALI0_D21362g, YALI0_D21406g, YALI0_D21582g, YALI0_D21593g, YALI0_D21747g, YALI0_D21802g, YALI0_D21978g, YALI0_D22000g, YALI0_D22132g, YALI0_D22242g, YALI0_D22264g, YALI0_D22308g, YALI0_D22352g, YALI0_D22484g, YALI0_D22572g, YALI0_D22594g, YALI0_D22770g, YALI0_D22891g, YALI0_D22913g,
YALI0_D23133g, YALI0_D23221g, YALI0_D23309g, YALI0_D23397g, YALI0_D23419g, YALI0_D23551g, YALI0_D23573g, YALI0_D23661g, YALI0_D23793g, YALI0_D23815g, YALI0_D23837g, YALI0_D23859g, YALI0_D23947g, YALI0_D24189g, YALI0_D24233g, YALI0_D24277g, YALI0_D24299g, YALI0_D24343g, YALI0_D24387g, YALI0_D24431g, YALI0_D24475g, YALI0_D24585g, YALI0_D24629g, YALI0_D24750g, YALI0_D24830g,
YALI0_D25058g, YALI0_D25168g, YALI0_D25212g, YALI0_D25322g, YALI0_D25366g, YALI0_D25388g, YALI0_D25476g, YALI0_D25498g, YALI0_D25520g, YALI0_D25542g, YALI0_D25586g, YALI0_D25630g, YALI0_D25652g, YALI0_D25762g, YALI0_D25850g, YALI0_D25938g, YALI0_D26103g, YALI0_D26147g, YALI0_D26279g, YALI0_D26323g, YALI0_D26367g, YALI0_D26411g, YALI0_D26488g, YALI0_D26510g, YALI0_D26554g,
YALI0_D26642g, YALI0_D26840g, YALI0_D26906g, YALI0_D26994g, YALI0_D27016g, YALI0_D27082g, YALI0_D27170g, YALI0_D27192g, YALI0_D27302g, YALI0_D27324g, YALI0_E00110g, YALI0_E00264g, YALI0_E00462g, YALI0_E00550g, YALI0_E00638g, YALI0_E00660g, YALI0_E00682g, YALI0_E00704g, YALI0_E00726g, YALI0_E00770g, YALI0_E00880g, YALI0_E00924g, YALI0_E00990g, YALI0_E01034g, YALI0_E01056g,
YALI0_E01122g, YALI0_E01166g, YALI0_E01188g, YALI0_E01210g, YALI0_E01232g, YALI0_E01254g, YALI0_E01298g, YALI0_E01386g, YALI0_E01430g, YALI0_E01452g, YALI0_E01474g, YALI0_E01518g, YALI0_E01540g, YALI0_E01562g, YALI0_E01584g, YALI0_E01650g, YALI0_E01694g, YALI0_E01738g, YALI0_E01760g, YALI0_E01892g, YALI0_E01936g, YALI0_E01958g, YALI0_E01980g, YALI0_E02068g, YALI0_E02090g,
YALI0_E02112g, YALI0_E02134g, YALI0_E02200g, YALI0_E02288g, YALI0_E02310g, YALI0_E02398g, YALI0_E02420g, YALI0_E02552g, YALI0_E02574g, YALI0_E02596g, YALI0_E02618g, YALI0_E02640g, YALI0_E02662g, YALI0_E02684g, YALI0_E02728g, YALI0_E02827g, YALI0_E02904g, YALI0_E03014g, YALI0_E03036g, YALI0_E03058g, YALI0_E03080g, YALI0_E03190g, YALI0_E03212g, YALI0_E03322g, YALI0_E03366g,
YALI0_E03410g, YALI0_E03432g, YALI0_E03476g, YALI0_E03542g, YALI0_E03586g, YALI0_E03608g, YALI0_E03696g, YALI0_E03740g, YALI0_E03762g, YALI0_E03872g, YALI0_E03916g, YALI0_E03938g, YALI0_E04026g, YALI0_E04048g, YALI0_E04070g, YALI0_E04136g, YALI0_E04158g, YALI0_E04246g, YALI0_E04290g, YALI0_E04334g, YALI0_E04422g, YALI0_E04444g, YALI0_E04488g, YALI0_E04510g, YALI0_E04532g,
YALI0_E04576g, YALI0_E04620g, YALI0_E04664g, YALI0_E04763g, YALI0_E04785g, YALI0_E04807g, YALI0_E04961g, YALI0_E05005g, YALI0_E05027g, YALI0_E05071g, YALI0_E05137g, YALI0_E05203g, YALI0_E05225g, YALI0_E05247g, YALI0_E05357g, YALI0_E05423g, YALI0_E05445g, YALI0_E05467g, YALI0_E05489g, YALI0_E05511g, YALI0_E05533g, YALI0_E05577g, YALI0_E05731g, YALI0_E05753g, YALI0_E05797g,
YALI0_E05819g, YALI0_E05841g, YALI0_E05863g, YALI0_E05907g, YALI0_E05929g, YALI0_E05951g, YALI0_E05973g, YALI0_E06039g, YALI0_E06061g, YALI0_E06083g, YALI0_E06149g, YALI0_E06347g, YALI0_E06391g, YALI0_E06413g, YALI0_E06479g, YALI0_E06501g, YALI0_E06545g, YALI0_E06567g, YALI0_E06655g, YALI0_E06699g, YALI0_E06765g, YALI0_E06831g, YALI0_E07095g, YALI0_E07117g, YALI0_E07139g,
YALI0_E07161g, YALI0_E07205g, YALI0_E07271g, YALI0_E07315g, YALI0_E07381g, YALI0_E07425g, YALI0_E07513g, YALI0_E07557g, YALI0_E07579g, YALI0_E07601g, YALI0_E07744g, YALI0_E07766g, YALI0_E07810g, YALI0_E07832g, YALI0_E08030g, YALI0_E08085g, YALI0_E08096g, YALI0_E08162g, YALI0_E08184g, YALI0_E08360g, YALI0_E08382g, YALI0_E08448g, YALI0_E08470g, YALI0_E08492g, YALI0_E08756g,
YALI0_E08844g, YALI0_E08866g, YALI0_E08932g, YALI0_E09064g, YALI0_E09108g, YALI0_E09152g, YALI0_E09262g, YALI0_E09284g, YALI0_E09372g, YALI0_E09405g, YALI0_E09449g, YALI0_E09603g, YALI0_E09669g, YALI0_E09845g, YALI0_E10263g, YALI0_E10285g, YALI0_E10395g, YALI0_E10439g, YALI0_E10461g, YALI0_E10483g, YALI0_E10505g, YALI0_E10527g, YALI0_E10593g, YALI0_E10637g, YALI0_E10659g,
YALI0_E10747g, YALI0_E10791g, YALI0_E11187g, YALI0_E11330g, YALI0_E11341g, YALI0_E11363g, YALI0_E11385g, YALI0_E11407g, YALI0_E11429g, YALI0_E11517g, YALI0_E11715g, YALI0_E11803g, YALI0_E11847g, YALI0_E11935g, YALI0_E11979g, YALI0_E12023g, YALI0_E12045g, YALI0_E12089g, YALI0_E12199g, YALI0_E12221g, YALI0_E12276g, YALI0_E12287g, YALI0_E12309g, YALI0_E12331g, YALI0_E12375g,
YALI0_E12419g, YALI0_E12441g, YALI0_E12463g, YALI0_E12485g, YALI0_E12573g, YALI0_E12595g, YALI0_E12617g, YALI0_E12639g, YALI0_E12683g, YALI0_E12705g, YALI0_E12859g, YALI0_E12881g, YALI0_E12947g, YALI0_E13035g, YALI0_E13057g, YALI0_E13233g, YALI0_E13255g, YALI0_E13277g, YALI0_E13299g, YALI0_E13321g, YALI0_E13420g, YALI0_E13442g, YALI0_E13618g, YALI0_E13640g, YALI0_E13706g,
YALI0_E13728g, YALI0_E14036g, YALI0_E14058g, YALI0_E14102g, YALI0_E14168g, YALI0_E14190g, YALI0_E14322g, YALI0_E14366g, YALI0_E14443g, YALI0_E14465g, YALI0_E14487g, YALI0_E14575g, YALI0_E14597g, YALI0_E14619g, YALI0_E14707g, YALI0_E14729g, YALI0_E14751g, YALI0_E14927g, YALI0_E14949g, YALI0_E14971g, YALI0_E15081g, YALI0_E15125g, YALI0_E15356g, YALI0_E15378g, YALI0_E15400g,
YALI0_E15466g, YALI0_E15510g, YALI0_E15532g, YALI0_E15620g, YALI0_E15642g, YALI0_E15708g, YALI0_E15796g, YALI0_E15818g, YALI0_E16016g, YALI0_E16038g, YALI0_E16294g, YALI0_E16555g, YALI0_E16599g, YALI0_E16665g, YALI0_E16687g, YALI0_E16819g, YALI0_E16841g, YALI0_E16929g, YALI0_E16951g, YALI0_E16995g, YALI0_E17149g, YALI0_E17171g, YALI0_E17193g, YALI0_E17215g, YALI0_E17655g,
YALI0_E17677g, YALI0_E17699g, YALI0_E17721g, YALI0_E17787g, YALI0_E17809g, YALI0_E17831g, YALI0_E17941g, YALI0_E17963g, YALI0_E17985g, YALI0_E18139g, YALI0_E18194g, YALI0_E18238g, YALI0_E18282g, YALI0_E18348g, YALI0_E18414g, YALI0_E18458g, YALI0_E18524g, YALI0_E18568g, YALI0_E18678g, YALI0_E18700g, YALI0_E18766g, YALI0_E18788g, YALI0_E18876g, YALI0_E18898g, YALI0_E18986g,
YALI0_E19008g, YALI0_E19030g, YALI0_E19184g, YALI0_E19272g, YALI0_E19294g, YALI0_E19338g, YALI0_E19360g, YALI0_E19404g, YALI0_E19426g, YALI0_E19558g, YALI0_E19657g, YALI0_E19679g, YALI0_E19701g, YALI0_E19723g, YALI0_E19745g, YALI0_E19767g, YALI0_E19943g, YALI0_E20031g, YALI0_E20207g, YALI0_E20361g, YALI0_E20383g, YALI0_E20405g, YALI0_E20427g, YALI0_E20471g, YALI0_E20559g,
YALI0_E20581g, YALI0_E20625g, YALI0_E20647g, YALI0_E20669g, YALI0_E20691g, YALI0_E20735g, YALI0_E20757g, YALI0_E20823g, YALI0_E20845g, YALI0_E20911g, YALI0_E20933g, YALI0_E20977g, YALI0_E21109g, YALI0_E21219g, YALI0_E21307g, YALI0_E21351g, YALI0_E21549g, YALI0_E21626g, YALI0_E21692g, YALI0_E21758g, YALI0_E21912g, YALI0_E21978g, YALI0_E22044g, YALI0_E22088g, YALI0_E22264g,
YALI0_E22352g, YALI0_E22374g, YALI0_E22484g, YALI0_E22506g, YALI0_E22627g, YALI0_E22649g, YALI0_E22671g, YALI0_E22737g, YALI0_E22781g, YALI0_E22825g, YALI0_E22880g, YALI0_E22979g, YALI0_E23001g, YALI0_E23192g, YALI0_E23265g, YALI0_E23287g, YALI0_E23364g, YALI0_E23386g, YALI0_E23430g, YALI0_E23452g, YALI0_E23474g, YALI0_E23562g, YALI0_E23584g, YALI0_E23650g, YALI0_E23694g,
